ModelSEED biochemistry: reactions without an EC number (Primary Database) (part 11 of 108)

21104 reactions.

H2O + 5-Formyl-H4MPT => Formate + H+ + H4MPT
  RXN-2884.c, rxn23815; MetaCyc RXN-2884
Indoleacetate + POLYPEPTIDE <=> INDOLE-3-ACETYL-POLYPEPTIDE
  RXN-2942.c, rxn23819; MetaCyc RXN-2942; not balanced as written (CPDFORMERROR)
Indole-3-acetyl-beta-1-D-glucose <=> 4-O-indol-3-ylacetyl-beta-D-glucose
  RXN-3121.c, rxn23833; dG'0 -0.0 +/- 0.0 kcal/mol (eQuilibrator); MetaCyc RXN-3121
Indole-3-acetyl-beta-1-D-glucose <=> 6-O-indol-3-ylacetyl-beta-D-glucose
  RXN-3122.c, rxn23834; dG'0 -1.5 +/- 0.2 kcal/mol (eQuilibrator); MetaCyc RXN-3122
H2O + Indole-3-acetyl-myo-inositol => H+ + L-Inositol + Indoleacetate
  RXN-3166.c, rxn23838; dG'0 -7.0 +/- 0.6 kcal/mol (eQuilibrator); MetaCyc RXN-3166
H2O + 5-O-(Indol-3-ylacetyl-myo-inositol) D-galactoside <=> beta D-Galactose + Indole-3-acetyl-myo-inositol
  RXN-3167.c, rxn23839; dG'0 -3.1 +/- 0.5 kcal/mol (eQuilibrator); MetaCyc RXN-3167
H2O + Indoleacetate => 2 H+ + 2-indolinone-3-acetate
  RXN-3181.c, rxn23840; dG'0 -5.2 +/- 0.6 kcal/mol (eQuilibrator); MetaCyc RXN-3181; not balanced as written (CI:2)
2-indolinone-3-acetate => 7-hydroxy-2-indolinone-3-acetic acid
  RXN-3182.c, rxn23841; MetaCyc RXN-3182; not balanced as written (MI:O:1)
7-hydroxy-2-indolinone-3-acetic acid + Glucosylated-Glucose-Acceptors <=> 7-(o-beta-glucopyranosyl)-2-oxindole-3-acetic acid + Non-Glucosylated-Glucose-Acceptors
  RXN-3183.c, rxn23842; MetaCyc RXN-3183
IAA-Asp => 2-oxindole-3-acetyl-asp
  RXN-3184.c, rxn23843; MetaCyc RXN-3184; not balanced as written (MI:O:1)
H2O + 2-oxindole-3-acetyl-asp <=> L-Aspartate + 2-indolinone-3-acetate
  RXN-3185.c, rxn23844; MetaCyc RXN-3185
2-oxindole-3-acetyl-asp => 3-hydroxy-2-indolone-3-acetyl-aspartic acid
  RXN-3201.c, rxn23845; MetaCyc RXN-3201; not balanced as written (MI:O:1)
3-hydroxy-2-indolone-3-acetyl-aspartic acid => 3-(O-beta-glucosyl)-2-indolone-3-acetyl-aspartic acid
  RXN-3202.c, rxn23846; MetaCyc RXN-3202; not balanced as written (MI:C:6/H:10/O:5)
2-indolinone-3-acetate => 2-OXINDOLE-3-ACETYL-HEXOSE
  RXN-3241.c, rxn23847; MetaCyc RXN-3241; not balanced as written (MI:C:6/H:11/O:5|CI:1)
3 H+ + Nitrite + Donor-H2 <=> H2O + Hydroxylamine + Acceptor
  RXN-3462.c, rxn23852; MetaCyc RXN-3462; not balanced as written (CPDFORMERROR)
Pyruvate + Hydroxylamine => H2O + pyruvic oxime
  RXN-3482.c, rxn23853; MetaCyc RXN-3482
O2 + pyruvic oxime => Pyruvate + Nitrite
  RXN-3483.c, rxn23854; MetaCyc RXN-3483
H2O + Malonyldaidzin => H+ + Malonate + Daidzin
  RXN-3588.c, rxn23865; dG'0 -6.1 +/- 0.6 kcal/mol (eQuilibrator); MetaCyc RXN-3588
H2O + genistin <=> beta-D-Glucose + Genistein
  RXN-3590.c, rxn23866; MetaCyc RXN-3590
H2O + Daidzin <=> H+ + beta-D-Glucose + Daidzein
  RXN-3591.c, rxn23867; MetaCyc RXN-3591; Rhea 69683, 69684, 69685, 69686
H2O + Malonylgenistin => 2 H+ + Malonate + genistin
  RXN-3592.c, rxn23868; MetaCyc RXN-3592
O2 + Indoleacetate => 3-OH-2-oxindole-3-acetate
  RXN-3941.c, rxn23879; MetaCyc RXN-3941
2 H+ + 3-OH-2-oxindole-3-acetate <=> Acetate + Dioxindole
  RXN-3942.c, rxn23880; MetaCyc RXN-3942; not balanced as written (CI:-2)
Dioxindole => 2 H+ + Isatin
  RXN-3943.c, rxn23881; MetaCyc RXN-3943; not balanced as written (CI:2)
Anthranilate => alpha-aminophenyl glyoxylate
  RXN-3945.c, rxn23883; MetaCyc RXN-3945; not balanced as written (MI:C:-1/O:-1)
H+ + 2R-HYDROPEROXY-FATTY-ACIDS <=> H2O + CO2 + Fatty-Aldehydes
  RXN-4122.c, rxn23890; MetaCyc RXN-4122
2R-HYDROPEROXY-FATTY-ACIDS <=> 2R-HYDROXY-FATTY-ACIDS
  RXN-4141.c, rxn23891; MetaCyc RXN-4141; not balanced as written (MI:C:2/H:4/O:-1)
H2O + Medicarpin 3-O-glucoside-6'-malonate => H+ + Malonate + (-)-Medicocarpin
  RXN-4206.c, rxn23897; dG'0 -6.1 +/- 0.6 kcal/mol (eQuilibrator); MetaCyc RXN-4206
beta-D-Glucose + (-)-Medicarpin => H2O + (-)-Medicocarpin
  RXN-4207.c, rxn23898; dG'0 -13.9 +/- 0.4 kcal/mol (eQuilibrator); MetaCyc RXN-4207
delta5-Avenasterol <=> delta24-25-sitosterol
  RXN-4221.c, rxn23904; dG'0 -0.8 +/- 0.3 kcal/mol (eQuilibrator); MetaCyc RXN-4221
delta5-Avenasterol <=> delta24-25-sitosterol
  RXN-4221.r, rxn23905; dG'0 -0.8 +/- 0.3 kcal/mol (eQuilibrator); MetaCyc RXN-4221; obsolete duplicate of rxn23904
24-Methylenecholesterol <=> 24-methyldesmosterol
  RXN-4222.c, rxn23906; dG'0 -1.5 +/- 0.6 kcal/mol (eQuilibrator); MetaCyc RXN-4222
24-Methylenecholesterol <=> 24-methyldesmosterol
  RXN-4222.r, rxn23907; dG'0 -1.5 +/- 0.6 kcal/mol (eQuilibrator); MetaCyc RXN-4222; obsolete duplicate of rxn23906
NADPH + H+ + delta24-25-sitosterol => NADP + Sitosterol
  RXN-4224.c, rxn23908; dG'0 -13.9 +/- 0.7 kcal/mol (eQuilibrator); MetaCyc RXN-4224
NADPH + H+ + delta24-25-sitosterol => NADP + Sitosterol
  RXN-4224.r, rxn23909; dG'0 -13.9 +/- 0.7 kcal/mol (eQuilibrator); MetaCyc RXN-4224; obsolete duplicate of rxn23908
Cycloartenol + 2 NADH-P-OR-NOP <=> 24(25)-dihydrocycloartenol + 2 NAD-P-OR-NOP
  RXN-4282.c, rxn23914; MetaCyc RXN-4282; not balanced as written (CI:2)
S-Adenosyl-homocysteine + H+ + lophenol <=> S-Adenosyl-L-methionine + Lathosterol
  RXN-4287.c, rxn23919; MetaCyc RXN-4287
H2O + trans-Zeatin riboside monophosphate <=> ribose-5-phosphate + Zeatin
  RXN-4314.c, rxn23925; dG'0 -3.2 +/- 0.6 kcal/mol (eQuilibrator); MetaCyc RXN-4314; Rhea 48564, 48565, 48566, 48567; also called RXN26F-4
H2O + Isopentenyl adenosine <=> N6-Dimethylallyladenine + RIBOSE
  RXN-4315.c, rxn23926; dG'0 -2.6 +/- 0.5 kcal/mol (eQuilibrator); MetaCyc RXN-4315
H2O + trans-Zeatin riboside <=> Zeatin + RIBOSE
  RXN-4318.c, rxn23927; dG'0 -2.6 +/- 0.5 kcal/mol (eQuilibrator); MetaCyc RXN-4318
H2O + (-)-maackiain-3-O-glucoside-6''-malonate => H+ + Malonate + Trifolirhizin
  RXN-4321.c, rxn23930; dG'0 -6.1 +/- 0.6 kcal/mol (eQuilibrator); MetaCyc RXN-4321
beta-D-Glucose + (-)-Maackiain => H2O + Trifolirhizin
  (-)-maackiain-3-O-glucoside beta-glucosidase, rxn23931; dG'0 -13.9 +/- 0.4 kcal/mol (eQuilibrator); MetaCyc RXN-4322
O2 + 2 H+ + 1,8-Cineol => H2O + 6-endo-Hydroxycineole
  RXN-4342.c, rxn23932; MetaCyc RXN-4342; not balanced as written (CI:-2)
Alkanes <=> Long-chain-alcohols
  RXN-4443.c, rxn23933; MetaCyc RXN-4443; not balanced as written (MI:C:12/H:24/O:1)
O2 + Long-chain-alcohols <=> H2O2 + Fatty-Aldehydes
  RXN-4444.c, rxn23934; MetaCyc RXN-4444; not balanced as written (MI:C:-12/H:-24)
O2 + Long-chain-alcohols <=> H2O2 + Fatty-Aldehydes
  RXN-4444.v, rxn23935; MetaCyc RXN-4444; not balanced as written (MI:C:-12/H:-24); obsolete duplicate of rxn23934, rxn23936
O2 + Long-chain-alcohols <=> H2O2 + Fatty-Aldehydes
  RXN-4444.x, rxn23936; MetaCyc RXN-4444; not balanced as written (MI:C:-12/H:-24); obsolete duplicate of rxn23934, rxn23935
2 NADPH + O2 + Fatty-Acids <=> H2O + 2 NADP + OMEGA-HYDROXY-FATTY-ACID
  RXN-4464.c, rxn23937; MetaCyc RXN-4464; not balanced as written (MI:C:1/H:3|CI:2)
O2 + OMEGA-HYDROXY-FATTY-ACID <=> H2O2 + OMEGA-ALDEHYDE-FATTY-ACID
  RXN-4465.c, rxn23938; MetaCyc RXN-4465
O2 + OMEGA-HYDROXY-FATTY-ACID <=> H2O2 + OMEGA-ALDEHYDE-FATTY-ACID
  RXN-4465.v, rxn23942; MetaCyc RXN-4465; obsolete duplicate of rxn23938, rxn23946
O2 + OMEGA-HYDROXY-FATTY-ACID <=> H2O2 + OMEGA-ALDEHYDE-FATTY-ACID
  RXN-4465.x, rxn23946; MetaCyc RXN-4465; obsolete duplicate of rxn23938, rxn23942
H2O + NAD + OMEGA-ALDEHYDE-FATTY-ACID <=> NADH + dicarboxylate
  RXN-4466.c, rxn23950; MetaCyc RXN-4466; not balanced as written (CPDFORMERROR)
H2O + cis-Zeatin riboside <=> cis-Zeatin + RIBOSE
  RXN-4541.c, rxn23957; dG'0 -2.6 +/- 0.5 kcal/mol (eQuilibrator); MetaCyc RXN-4541
tRNA-Containing-6Isopentenyladenosine <=> Cis-Prenyl-tRNAs
  RXN-4544.c, rxn23958; MetaCyc RXN-4544; not balanced as written (MI:O:1)
Cis-Prenyl-tRNAs <=> cis-Zeatin riboside monophosphate
  RXN-4545.c, rxn23959; MetaCyc RXN-4545; not balanced as written (MI:H:1/O:-3/P:-1/R:-2)
NADPH + O2 + H+ + (+)-Maackiain => H2O + NADP + (+)-6a-Hydroxymaackiain
  RXN-4561.c, rxn23960; MetaCyc RXN-4561
2 NADPH + O2 + L-Cysteine + (Z)-Phenylacetaldehyde oxime => 2 H2O + 2 NADP + S-(Phenylacetothiohydroximoyl)-L-cysteine
  RXN-4603.c, rxn23962; MetaCyc RXN-4603; not balanced as written (CI:2)
H2O + Biochanin A 7-O-(6-O-malonyl-beta-D-glucoside) <=> Malonate + Biochanin A-beta-D-glucoside
  RXN-4704.c, rxn23974; MetaCyc RXN-4704
H2O + Biochanin A-beta-D-glucoside <=> H+ + beta-D-Glucose + Biochanin A
  RXN-4705.c, rxn23975; MetaCyc RXN-4705
H2O + formononetin-7-O-glucoside-6''-malonate => H+ + Malonate + Ononin
  RXN-4763.c, rxn24009; dG'0 -6.1 +/- 0.6 kcal/mol (eQuilibrator); MetaCyc RXN-4763
H2O + Ononin <=> H+ + beta-D-Glucose + Formononetin
  RXN-4764.c, rxn24010; MetaCyc RXN-4764
L-Alanine + 2-amino-4-carboxypyrimidine => H2O + CO2 + Lathyrine
  RXN-48.c, rxn24011; MetaCyc RXN-48; not balanced as written (MI:H:1/O:1|CI:1)
NADPH + O2 + H+ + 5-Epiaristolochene => H2O + NADP + 1-deoxy-capsidiol
  5-epi-aristolochene 3-hydroxylase, rxn24013; MetaCyc RXN-4802
NADPH + O2 + H+ + 1beta-hydroxy-5-epiaristolochene => H2O + NADP + Capsidiol
  3-deoxycapsidiol 3-hydroxylase, rxn24014; MetaCyc RXN-4803
NADPH + O2 + H+ + 1-deoxy-capsidiol => H2O + NADP + Capsidiol
  1-deoxycapsidiol 1-hydroxylase, rxn24015; MetaCyc RXN-4804
2-dehydrolubimin => 15-hydroxysolavetivone
  RXN-4843.c, rxn24016; dG'0 -8.2 +/- 0.7 kcal/mol (eQuilibrator); MetaCyc RXN-4843
Lubimin => 2 H+ + 2-dehydrolubimin
  RXN-4844.c, rxn24017; dG'0 -11.3 +/- 0.6 kcal/mol (eQuilibrator); MetaCyc RXN-4844; not balanced as written (CI:-2)
Rishitin => 3-hydroxylubimin
  RXN-4846.c, rxn24019; MetaCyc RXN-4846; not balanced as written (MI:C:-1/H:-2/O:-1)
3-hydroxy-15-dihydrolubimin => 2 H+ + 3-hydroxylubimin
  RXN-4848.c, rxn24020; dG'0 -6.6 +/- 0.5 kcal/mol (eQuilibrator); MetaCyc RXN-4848; not balanced as written (CI:-2)
Uracil => 2-hydroxy-4-carboxypyrimidine
  RXN-5.c, rxn24029; MetaCyc RXN-5; not balanced as written (MI:C:1/H:-1/O:1|CI:-1)
NADPH + O2 + L-Valine => H2O + NADP + N-hydroxy-L-valine
  valine N-monooxygenase, rxn24036; KEGG R10031; MetaCyc RXN-5063; also called CYP79D1; CYP79D2; L-valine,NADPH:oxygen oxidoreductase (N-hydroxylating)
NADPH + O2 + L-Valine => H2O + NADP + N-hydroxy-L-valine
  valine N-monooxygenase, rxn24037; KEGG R10031; MetaCyc RXN-5063; also called CYP79D1; CYP79D2; L-valine,NADPH:oxygen oxidoreductase (N-hydroxylating); obsolete duplicate of rxn24036
NADPH + O2 + H+ + N-hydroxy-L-valine => H2O + NADP + N,N-dihydroxy-L-valine
  CYP79D2, rxn24038; KEGG R10032; MetaCyc RXN-5064; also called CYP79D1; L-valine,NADPH:oxygen oxidoreductase (N-hydroxylating); N-hydroxy-L-valine N-monooxygenase; N-hydroxy-L-valine,NADPH:oxygen oxidoreductase (N-hydroxylating)
NADPH + O2 + H+ + N-hydroxy-L-valine => H2O + NADP + N,N-dihydroxy-L-valine
  CYP79D2, rxn24039; KEGG R10032; MetaCyc RXN-5064; also called CYP79D1; L-valine,NADPH:oxygen oxidoreductase (N-hydroxylating); N-hydroxy-L-valine N-monooxygenase; N-hydroxy-L-valine,NADPH:oxygen oxidoreductase (N-hydroxylating); obsolete duplicate of rxn24038
H+ + N,N-dihydroxy-L-valine => H2O + CO2 + Isobutyraldehyde oxime
  N,N-dihydroxy-L-valine carboxy-lyase, rxn24040; KEGG R10033; MetaCyc RXN-5065; Rhea 30499, 30500, 30501, 30502; also called CYP79D1; CYP79D2; L-valine,NADPH:oxygen oxidoreductase (N-hydroxylating)
H+ + N,N-dihydroxy-L-valine => H2O + CO2 + Isobutyraldehyde oxime
  N,N-dihydroxy-L-valine carboxy-lyase, rxn24041; KEGG R10033; MetaCyc RXN-5065; Rhea 30499, 30500, 30501, 30502; also called CYP79D1; CYP79D2; L-valine,NADPH:oxygen oxidoreductase (N-hydroxylating); obsolete duplicate of rxn24040
Isobutyraldehyde oxime <=> (Z)-2-methylpropanal-oxime
  2-methylpropanal-oxime cis-trans isomerase, rxn24042; dG'0 0.0 +/- 0.0 kcal/mol (eQuilibrator); KEGG R10034; MetaCyc RXN-5066; Rhea 51956, 51957, 51958, 51959
Isobutyraldehyde oxime <=> (Z)-2-methylpropanal-oxime
  2-methylpropanal-oxime cis-trans isomerase, rxn24043; dG'0 0.0 +/- 0.0 kcal/mol (eQuilibrator); KEGG R10034; MetaCyc RXN-5066; Rhea 51956, 51957, 51958, 51959; obsolete duplicate of rxn24042
DMAPP + (6aR,11aR)-3,9-Dihydroxypterocarpan => PPi + Phaseollidin
  RXN-5111.c, rxn24048; MetaCyc RXN-5111
DMAPP + (6aR,11aR)-3,9-Dihydroxypterocarpan => PPi + Phaseollidin
  RXN-5111.d, rxn24049; MetaCyc RXN-5111; obsolete duplicate of rxn24048, rxn24050, rxn24051
DMAPP + (6aR,11aR)-3,9-Dihydroxypterocarpan => PPi + Phaseollidin
  RXN-5111.r, rxn24050; MetaCyc RXN-5111; obsolete duplicate of rxn24048, rxn24049, rxn24051
DMAPP + (6aR,11aR)-3,9-Dihydroxypterocarpan => PPi + Phaseollidin
  RXN-5111.v, rxn24051; MetaCyc RXN-5111; obsolete duplicate of rxn24048, rxn24049, rxn24050
NADPH + O2 + H+ + Phaseollidin => 2 H2O + NADP + Phaseolin
  RXN-5112.c, rxn24052; MetaCyc RXN-5112
NADP + H+ + (+)-cis-Isopulegone <=> NADPH + Pulegone
  RXN-5162.c, rxn24056; dG'0 -0.5 +/- 0.8 kcal/mol (eQuilibrator); MetaCyc RXN-5162; not balanced as written (CI:-2)
NADPH + H+ + (+)-Isomenthone <=> NADP + (+)-isomenthol
  RXN-5165.c, rxn24057; dG'0 -2.2 +/- 0.4 kcal/mol (eQuilibrator); MetaCyc RXN-5165
NADPH + H+ + (+)-Isomenthone <=> NADP + (+)-neoisomenthol
  RXN-5166.c, rxn24058; dG'0 -2.2 +/- 0.4 kcal/mol (eQuilibrator); MetaCyc RXN-5166
Acetyl-CoA + L-2-Aminoadipate <=> CoA + H+ + N2-Acetyl-L-aminoadipate
  L-2-aminoadipate N-acetyltransferase, rxn24059; dG'0 -7.5 +/- 1.7 kcal/mol (dGPredictor); MetaCyc RXN-5181
O2 + 4 H+ + 1,4-dihydrodipicolinate => NH3 + alpha,epsilon-diketopimelate
  RXN-5302.c, rxn24065; MetaCyc RXN-5302; not balanced as written (CI:4)
1,4-dihydrodipicolinate => 3 H+ + Dipicolinate
  RXN-5321.c, rxn24066; MetaCyc RXN-5321; not balanced as written (CI:2)
3-Indoleglycolaldehyde => 2 H+ + 3-indoleglyoxal
  RXN-5403.c, rxn24071; dG'0 -6.6 +/- 0.5 kcal/mol (eQuilibrator); MetaCyc RXN-5403; not balanced as written (CI:2)
NADPH + H+ + UDP-GLUCOSE => H2O + NADP + UDP-L-rhamnose
  RXN-5482.c, rxn24102; dG'0 -15.5 +/- 0.3 kcal/mol (eQuilibrator); MetaCyc RXN-5482
S-Adenosyl-L-methionine + 2-Hydroxy-2,3-dihydrogenistein <=> S-Adenosyl-homocysteine + H+ + 2,5,7-trihydroxy-4'-methoxyisoflavanone
  RXN-5501.c, rxn24104; MetaCyc RXN-5501
2,5,7-trihydroxy-4'-methoxyisoflavanone => H2O + H+ + Biochanin A
  RXN-5502.c, rxn24105; MetaCyc RXN-5502
Tyramine => 4-Hydroxyphenylacetaldehyde
  RXN-5821.c, rxn24117; MetaCyc RXN-5821; not balanced as written (MI:H:-4/N:-1/O:1|CI:-1)
O2 + L-Tyrosine => L-Dopa
  L-tyrosine monooxygenase, rxn24119; MetaCyc RXN-5861; not balanced as written (MI:O:-1)
H+ + 3-Dehydrocarnitine => CO2 + trimethylaminoacetone
  RXN-5881.c, rxn24120; MetaCyc RXN-5881
3 H2O + trimethylaminoacetone => CO2 + 9 H+ + BET
  RXN-5882.c, rxn24121; MetaCyc RXN-5882; not balanced as written (CI:8)
O2 + H+ + DL-CARNITINE + NADH-P-OR-NOP <=> H2O + (CH3)3N + D,L-malic semialdehyde + NAD-P-OR-NOP
  RXN-5921.c, rxn24122; MetaCyc RXN-5921
2-amino-4-carboxypyrimidine => 2-hydroxy-4-carboxypyrimidine
  RXN-6.c, rxn24125; MetaCyc RXN-6; not balanced as written (MI:H:1/N:1/O:-1)
H+ + (S)-2-Acetolactate + Acceptor <=> CO2 + DTYL + Donor-H2
  RXN-6081.c, rxn24129; MetaCyc RXN-6081; not balanced as written (CPDFORMERROR)
ABEE + UDP-GLUCOSE <=> UDP + p-PAPA-Glc
  UDP-glucose:4-aminobenzoate acylglucosyltransferase, rxn24130; dG'0 2.0 +/- 0.6 kcal/mol (eQuilibrator); MetaCyc RXN-6142
UDP-glucose + ABEE <=> UDP + p-PAPA-Glc
  UDP-glucose:4-aminobenzoate acylglucosyltransferase, rxn24131; dG'0 2.7 +/- 0.7 kcal/mol (eQuilibrator); MetaCyc RXN-6142
Betaine aldehyde hydrate => H2O + Betaine aldehyde
  RXN-6268.c, rxn24144; MetaCyc RXN-6268
1-(3-aminopropyl)-4-aminobutanal <=> H2O + 1-(3-aminopropyl)-pyrrolinium
  RXN-6424.c, rxn24158; MetaCyc RXN-6424
1-(3-aminopropyl)-pyrrolinium <=> H+ + 1,5-diazabicyclononane
  RXN-6425.c, rxn24159; MetaCyc RXN-6425
2-Oxosuccinamate + Donor-H2 <=> 2-hydroxysuccinamate + Acceptor
  RXN-6561.c, rxn24176; MetaCyc RXN-6561; not balanced as written (CPDFORMERROR)
Formaldehyde + Mycothiol => S-(Hydroxymethyl)mycothiol
  RXN-6581.c, rxn24178; dG'0 -2.7 +/- 0.6 kcal/mol (eQuilibrator); KEGG R10302; MetaCyc RXN-6581; Rhea 28498, 28499, 28500, 28501
H2S + Glutathione amide => H+ + GASSH
  RXN-6703.c, rxn24196; MetaCyc RXN-6703; not balanced as written (CI:2)
S-Adenosyl-L-methionine + (E)-Cinnamate <=> S-Adenosyl-homocysteine + Methyl cinnamate
  RXN-6721.c, rxn24197; MetaCyc RXN-6721
Citrate + 2 N4-acetyl-N4-hydroxy-1-aminopropane <=> 2 H2O + rhizobactin 1021 core
  RXN-684.c, rxn24205; MetaCyc RXN-684
rhizobactin 1021 core + a-lipid-moiety <=> (E)-4-[[3-(acetylhydroxyamino)propyl]-amino]-2-hydroxy-2-[2-[3-[hydroxy(1-oxo-2-decenyl)amino]propyl]amino]-2-oxoethyl]-4-oxobutanoic acid
  RXN-685.c, rxn24206; MetaCyc RXN-685; not balanced as written (CPDFORMERROR)
2-Oxo-5-aminovalerate => H2O + H+ + 1-Pyrroline-2-carboxylate
  RXN-6861.c, rxn24207; KEGG R03249; MetaCyc RXN-6861; obsolete duplicate of rxn02326
3 H+ + Cacodylate => H2O + DMAIII
  RXN-6981.c, rxn24216; dG'0 -33.3 +/- 1.5 kcal/mol (dGPredictor); MetaCyc RXN-6981; not balanced as written (CI:-2)
L-Serine + H+ + 2-amino-4-carboxypyrimidine => H2O + CO2 + Lathyrine
  RXN-7.c, rxn24217; MetaCyc RXN-7
H+ + Dihydrolipoate + ribose-1-arsenate => Arsenite + (R)-Lipoic acid + RIBOSE
  RXN-7002.c, rxn24223; MetaCyc RXN-7002
2 BCCP-biotin-monomers <=> BCCP-dimers
  RXN-7101.c, rxn24246; MetaCyc RXN-7101; not balanced as written (CPDFORMERROR)
ATP + Inositol 3-phosphate <=> ADP + H+ + Inositol 3,4-bisphosphate
  RXN-7202.c, rxn24259; dG'0 -2.6 +/- 0.4 kcal/mol (eQuilibrator); MetaCyc RXN-7202
ATP + Inositol 3,4-bisphosphate <=> ADP + H+ + 1D-myo-inositol (3,4,6)-trisphosphate
  RXN-7203.c, rxn24260; dG'0 -4.2 +/- 0.4 kcal/mol (eQuilibrator); MetaCyc RXN-7203
ATP + 1D-myo-inositol (3,4,6)-trisphosphate <=> ADP + H+ + Inositol 3,4,5,6-tetrakisphosphate
  RXN-7204.c, rxn24261; dG'0 -5.7 +/- 0.4 kcal/mol (eQuilibrator); MetaCyc RXN-7204
DMAPP + (+-)-Dalbergioidin => PPi + Kievitone
  RXN-7225.c, rxn24263; MetaCyc RXN-7225
NADPH + 2 H+ + 2,3-dehydrokievitone <=> NADP + Kievitone
  RXN-7227.c, rxn24265; MetaCyc RXN-7227
H2O + 1D-myo-inositol (1,2,3,5,6) pentakisphosphate <=> Phosphate + 1D-myo-inositol (1,2,5,6) tetrakisphosphate
  RXN-7242.c, rxn24266; dG'0 1.0 +/- 0.4 kcal/mol (eQuilibrator); MetaCyc RXN-7242
H2O + Inositol 1,2,4,5,6-pentakisphosphate <=> Phosphate + 1D-myo-inositol (1,2,5,6) tetrakisphosphate
  RXN-7243.c, rxn24267; dG'0 1.0 +/- 0.4 kcal/mol (eQuilibrator); MetaCyc RXN-7243
H2O + 1D-myo-inositol (1,2,5,6) tetrakisphosphate <=> Phosphate + 1D-myo-inositol (1,2,6) trisphosphate
  RXN-7244.c, rxn24268; dG'0 -0.6 +/- 0.4 kcal/mol (eQuilibrator); MetaCyc RXN-7244
H2O + 1D-myo-inositol (1,2,6) trisphosphate <=> Phosphate + 1D-myo-inositol (1,2) biphosphate
  RXN-7245.c, rxn24269; dG'0 -2.1 +/- 0.4 kcal/mol (eQuilibrator); MetaCyc RXN-7245
H2O + 1D-myo-inositol (1,2) biphosphate => Phosphate + 1D-myo-inositol (2) monophosphate
  RXN-7246.c, rxn24270; dG'0 -3.7 +/- 0.4 kcal/mol (eQuilibrator); MetaCyc RXN-7246
H2O + 1D-myo-inositol (1,2,3,5,6) pentakisphosphate <=> Phosphate + 1D-myo-inositol (1,2,3,6) tetrakisphosphate
  RXN-7247.c, rxn24271; dG'0 1.0 +/- 0.4 kcal/mol (eQuilibrator); MetaCyc RXN-7247
H2O + 1D-myo-inositol (1,2,3,6) tetrakisphosphate <=> Phosphate + 1D-myo-inositol (1,2,3) trisphosphate
  RXN-7248.c, rxn24272; dG'0 -0.6 +/- 0.4 kcal/mol (eQuilibrator); MetaCyc RXN-7248
H2O + 1D-myo-inositol (1,2,3,6) tetrakisphosphate <=> Phosphate + 1D-myo-inositol (1,2,6) trisphosphate
  RXN-7249.c, rxn24273; dG'0 -0.6 +/- 0.4 kcal/mol (eQuilibrator); MetaCyc RXN-7249
H2O + 1D-myo-inositol (1,2,3) trisphosphate <=> Phosphate + 1D-myo-inositol (1,2) biphosphate
  RXN-7250.c, rxn24274; dG'0 -2.1 +/- 0.4 kcal/mol (eQuilibrator); MetaCyc RXN-7250
H2O + 1D-myo-inositol (1,2) biphosphate => Phosphate + Inositol 1-phosphate
  RXN-7251.c, rxn24275; dG'0 -3.7 +/- 0.4 kcal/mol (eQuilibrator); MetaCyc RXN-7251
H2O + 2 H+ + Creatinine => Acetate + Methylguanidine
  RXN-7261.c, rxn24276; MetaCyc RXN-7261; not balanced as written (CI:-2)
Oxopent-4-enoate <=> 2-keto-4-pentenoate
  RXN-7282.c, rxn24278; dG'0 -4.5 +/- 0.4 kcal/mol (eQuilibrator); MetaCyc RXN-19492, RXN-7282
H2O + Inositol 1,2,3,5,6-pentakisphosphate <=> Phosphate + 1D-myo-inositol (1,2,3,4) tetrakisphosphate
  RXN-7301.c, rxn24279; dG'0 1.0 +/- 0.4 kcal/mol (eQuilibrator); MetaCyc RXN-7301
H2O + 1D-myo-inositol (1,2,3,4) tetrakisphosphate <=> Phosphate + 1D-myo-inositol (1,2,3) trisphosphate
  RXN-7302.c, rxn24280; dG'0 -0.6 +/- 0.4 kcal/mol (eQuilibrator); MetaCyc RXN-7302
H2O + 1D-myo-inositol (1,2,3,4) tetrakisphosphate <=> Phosphate + 1D-myo-inositol (2,3,4) trisphosphate
  RXN-7303.c, rxn24281; dG'0 -0.6 +/- 0.4 kcal/mol (eQuilibrator); MetaCyc RXN-7303
H2O + 1D-myo-inositol (2,3,4) trisphosphate <=> Phosphate + 1D-myo-inositol (2,4) bisphosphate
  RXN-7304.c, rxn24282; dG'0 -2.1 +/- 0.4 kcal/mol (eQuilibrator); MetaCyc RXN-7304
H2O + 1D-myo-inositol (2,4) bisphosphate => Phosphate + 1D-myo-inositol (2) monophosphate
  RXN-7305.c, rxn24283; dG'0 -3.7 +/- 0.4 kcal/mol (eQuilibrator); MetaCyc RXN-7305
NADPH + Acetyl-CoA + 5 H+ + 4 Malonyl-CoA => H2O + NADP + 5 CoA + 4 CO2 + 6-Hydroxymellein
  RXN-7405.c, rxn24287; MetaCyc RXN-7405
dihydrosterculate => 2 H+ + Sterculic acid
  RXN-7422.c, rxn24290; MetaCyc RXN-7422; not balanced as written (CI:2)
3 O2 + OPC-8:0 => 3 Acetate + 3 H+ + (+)-7-Isojasmonic acid
  RXN-744.c, rxn24292; MetaCyc RXN-744
2-pyrazoline => 2 H+ + Pyrazole
  RXN-7441.c, rxn24293; MetaCyc RXN-7441; not balanced as written (CI:2)
pyrazolidine <=> 2 H+ + 2-pyrazoline
  RXN-7442.c, rxn24294; MetaCyc RXN-7442; not balanced as written (CI:2)
1,3-Propanediamine <=> 4 H+ + pyrazolidine
  RXN-7443.c, rxn24295; MetaCyc RXN-7443; not balanced as written (CI:2)
(+)-7-Isojasmonic acid <=> Jasmonate
  RXN-745.c, rxn24296; dG'0 0.0 +/- 0.0 kcal/mol (eQuilibrator); MetaCyc RXN-745
NADPH + O2 + H+ + 2,4,6-Trihydroxybenzophenone => H2O + NADP + 2,3',4,6-Tetrahydroxybenzophenone
  RXN-7482.c, rxn24298; MetaCyc RXN-7482
NADPH + O2 + 2,3',4,6-Tetrahydroxybenzophenone => 2 H2O + NADP + Gentisein
  RXN-7483.c, rxn24299; MetaCyc RXN-7483
NADPH + O2 + 2,3',4,6-Tetrahydroxybenzophenone => 2 H2O + NADP + 1,3,5-Trihydroxyxanthone
  RXN-7484.c, rxn24300; MetaCyc RXN-7484
NADPH + O2 + Gentisein => H2O + NADP + Norathyriol
  RXN-7485.c, rxn24301; MetaCyc RXN-7485
NADPH + O2 + 2 H+ + 1,3,5-Trihydroxyxanthone => H2O + NADP + Demethylbellidifolin
  RXN-7486.c, rxn24302; MetaCyc RXN-7486
NADPH + O2 + 1,3,5-Trihydroxyxanthone => H2O + NADP + 1,3,5,6-tetrahydroxyxanthone
  RXN-7487.c, rxn24303; MetaCyc RXN-7487
2-Oxoglutarate + L-Arginine <=> L-Glutamate + 2-Oxo-5-guanidinopentanoate
  RXN-7564.c, rxn24308; MetaCyc RXN-7564
H2O + p-Coumaroyltriacetic acid lactone => H+ + p-coumaroyltriacetate
  RXN-7578.c, rxn24317; MetaCyc RXN-7578
H2O + Formylisoglutamine => Formate + L-isoglutamine
  RXN-7592.c, rxn24322; MetaCyc RXN-7592
S-Adenosyl-L-methionine + XAN => S-Adenosyl-homocysteine + H+ + 3-Methylxanthine
  RXN-7602.c, rxn24324; MetaCyc RXN-7602
S-Adenosyl-L-methionine + 3-Methylxanthine <=> S-Adenosyl-homocysteine + H+ + Theobromine
  RXN-7603.c, rxn24325; MetaCyc RXN-7603
3 H+ + 3 Malonyl-CoA + 3-phenylpropionyl-CoA => 4 CoA + 4 CO2 + Dihydropinosylvin
  RXN-7611.c, rxn24328; MetaCyc RXN-7611; Rhea 46096, 46097, 46098, 46099
S-Adenosyl-L-methionine + Pinosylvin <=> S-Adenosyl-homocysteine + H+ + 5-Methoxy-3-stilbenol
  RXN-7612.c, rxn24329; MetaCyc RXN-7612
4-Coumaroyl-CoA + (R)-3-(4-Hydroxyphenyl)lactate <=> CoA + 4-coumaroyl-4'-hydroxyphenyllactate
  RXN-7626.c, rxn24336; dG'0 -0.3 +/- 0.6 kcal/mol (eQuilibrator); MetaCyc RXN-7626; also called (R)-3-(4-hydroxyphenyl)lactate acyltransferase
NADPH + O2 + H+ + 4-coumaroyl-4'-hydroxyphenyllactate => H2O + NADP + caffeoyl-4'-hydroxyphenyllactate
  RXN-7628.c, rxn24337; MetaCyc RXN-7628
NADPH + O2 + H+ + caffeoyl-4'-hydroxyphenyllactate => H2O + NADP + Rosmarinate
  RXN-7629.c, rxn24338; MetaCyc RXN-7629
NADPH + O2 + H+ + 4-coumaroyl-4'-hydroxyphenyllactate => H2O + NADP + 4-coumaroyl-3',4'-dihydroxyphenyllactate
  RXN-7630.c, rxn24339; MetaCyc RXN-7630
NADPH + O2 + H+ + 4-coumaroyl-3',4'-dihydroxyphenyllactate => H2O + NADP + Rosmarinate
  RXN-7631.c, rxn24340; MetaCyc RXN-7631
NADPH + O2 + Naringenin => 2 H2O + NADP + Apigenin
  RXN-7650.c, rxn24347; MetaCyc RXN-7650
NADPH + O2 + Eriodictyol => 2 H2O + NADP + Luteolin
  RXN-7653.c, rxn24349; MetaCyc RXN-7653
S-Adenosyl-L-methionine + Pinocembrin <=> S-Adenosyl-homocysteine + H+ + Pinostrobin
  RXN-7689.c, rxn24379; MetaCyc RXN-7689
2-Oxoglutarate + L-beta-Leucine <=> L-Glutamate + beta-Ketoisocaproate
  RXN-7690.c, rxn24380; dG'0 -1.6 +/- 0.5 kcal/mol (eQuilibrator); MetaCyc RXN-7690
H2O + beta-Ketoisocaproate => Acetate + H+ + Isobutyrate
  RXN-7691.c, rxn24381; dG'0 -14.6 +/- 0.4 kcal/mol (eQuilibrator); MetaCyc RXN-7691
H2O + Citraconate <=> beta-erythro-methylmalate
  RXN-7744.c, rxn24418; dG'0 -0.2 +/- 0.7 kcal/mol (eQuilibrator); MetaCyc RXN-7744
NAD + beta-erythro-methylmalate <=> NADH + CO2 + 2-Oxobutyrate
  RXN-7745.c, rxn24419; MetaCyc RXN-7745
S-Adenosyl-L-methionine + Eriodictyol <=> S-Adenosyl-homocysteine + H+ + Homoeriodictyol
  RXN-7753.c, rxn24423; MetaCyc RXN-7753; Rhea 60948, 60949, 60950, 60951
S-Adenosyl-L-methionine + Eriodictyol <=> S-Adenosyl-homocysteine + H+ + Hesperetin
  RXN-7754.c, rxn24424; MetaCyc RXN-7754
3MOP => CO2 + 2-Methylbutyrate
  RXN-7764.c, rxn24432; dG'0 -66.3 +/- 1.0 kcal/mol (Group contribution); MetaCyc RXN-7764; not balanced as written (MI:O:-1)
O2 + 2 H+ + 6-Deoxotyphasterol => H2O + 6-Deoxocastasterone
  RXN-777.v, rxn24433; KEGG R07474; MetaCyc RXN-777; not balanced as written (CI:-2); obsolete duplicate of rxn07306
NADPH + O2 + H+ + FLAVANONES <=> H2O + NADP + 3-Hydroxy-Flavanones
  flavonone 3'-hydroxylase, rxn24439; MetaCyc RXN-7783; also called flavanone,NADPH:oxygen oxidoreductase; not balanced as written (MI:H:1/R:-1)
L-1-phosphatidyl-inositols + Plant-Ceramides-I <=> 1,2-Diacyl-sn-glycerol + Inositolphosphoryl-Ceramides
  RXN-7795.c, rxn24445; MetaCyc RXN-7795
L-1-phosphatidyl-inositols + Plant-Ceramides-I <=> 1,2-Diacyl-sn-glycerol + Inositolphosphoryl-Ceramides
  RXN-7795.g, rxn24446; MetaCyc RXN-7795; obsolete duplicate of rxn24445
Plant-Ceramides-I <=> Plant-Ceramides-II
  RXN-7796.c, rxn24447; MetaCyc RXN-7796
NADH-P-OR-NOP + Plant-Ceramides-I <=> H2O + NAD-P-OR-NOP + Plant-Ceramides-III
  RXN-7797.c, rxn24448; MetaCyc RXN-7797; not balanced as written (MI:H:1/O:2|CI:1)
NADH-P-OR-NOP + Plant-Ceramides-I <=> H2O + NAD-P-OR-NOP + Plant-Ceramides-III
  RXN-7797.v, rxn24449; MetaCyc RXN-7797; not balanced as written (MI:H:1/O:2|CI:1); obsolete duplicate of rxn24448
Plant-Ceramides-III <=> 2 H+ + Plant-Ceramides-IV
  RXN-7798.c, rxn24450; MetaCyc RXN-7798; not balanced as written (CI:2)
O2 + H+ + deoxyhumulone => H2O + Humulone
  RXN-7807.c, rxn24455; MetaCyc RXN-7807; not balanced as written (CI:-2)
O2 + H+ + deoxycohumulone => H2O + cohumulone
  RXN-7809.c, rxn24456; MetaCyc RXN-7809; not balanced as written (CI:-2)
H+ + 1-hydroxy-6,6,9-trimethyl-3-pentyl-6a,7,8,10a-tetrahydro-6H-benzo[c]chromene-2-carboxylic acid => CO2 + Dronabinol
  RXN-7857.c, rxn24482; MetaCyc RXN-7857; Rhea 34139, 34140, 34141, 34142
H+ + Cannabidiolic acid => CO2 + Cannabidiol
  RXN-7858.c, rxn24483; MetaCyc RXN-7858
H+ + 5-hydroxy-2-methyl-2-(4-methylpent-3-enyl)-7-pentyl-chromene-6-carboxylic acid => CO2 + Cannabichromene
  RXN-7859.c, rxn24484; MetaCyc RXN-7859
Acetyl-CoA + 12 H+ + 5 Malonyl-CoA => 2 H2O + 6 CoA + 5 CO2 + 2,4-dihydroxy-6-pentylbenzoic acid
  RXN-7863.c, rxn24486; MetaCyc RXN-7863; not balanced as written (CI:-8)
O2 + 4-Methylcatechol => H+ + 2-Hydroxy-6-oxo-hept-2,4-dienoate
  RXN-8041.c, rxn24579; MetaCyc RXN-8041
O2 + dihydroarteannuic acid => dihydroartemisinic acid hydroperoxide
  RXN-8056.c, rxn24585; MetaCyc RXN-8056
O2 + H+ + dihydroartemisinic acid hydroperoxide <=> H2O + Artemisinin
  RXN-8058.c, rxn24586; MetaCyc RXN-8058
2 NH3 + Ni2+ + Precorrin 2 <=> 2 H2O + 3 H+ + pyrrocorphinate
  RXN-8059.c, rxn24587; MetaCyc RXN-8059; not balanced as written (MI:H:-6/N:-2/O:2|CI:-2)
pyrrocorphinate + Donor-H2 <=> Acceptor + dihydrocorphinate
  RXN-8060.c, rxn24588; MetaCyc RXN-8060; not balanced as written (CPDFORMERROR)
dihydrocorphinate + Donor-H2 <=> Acceptor + tetrahydrocorphinate
  RXN-8061.c, rxn24589; MetaCyc RXN-8061; not balanced as written (CPDFORMERROR)
tetrahydrocorphinate <=> factor F430 seco-precursor
  RXN-8062.c, rxn24590; MetaCyc RXN-8062
H+ + factor F430 seco-precursor <=> H2O + Factor F430
  RXN-8063.c, rxn24591; MetaCyc RXN-8063
Heme D => H2O2 + Heme
  heme d biosynthesis, rxn24592; MetaCyc RXN-8073; not balanced as written (CI:2)
Glyceraldehyde3-phosphate => Phosphate + enolaldehyde
  RXN-8075.c, rxn24594; dG'0 -13.6 +/- 0.5 kcal/mol (eQuilibrator); MetaCyc RXN-8075
GTP + L-Lactate <=> GDP + H+ + (2S)-2-phospholactate
  RXN-8076.c, rxn24595; dG'0 -0.1 +/- 0.7 kcal/mol (eQuilibrator); MetaCyc RXN-8076
H2O => Resivit
  RXN-8107.c, rxn24616; MetaCyc RXN-8107; not balanced as written (MI:C:-15/H:-12/O:-6)
H2O + Phosphoenolpyruvate + Glycerone-phosphate <=> methanofuran biosynththesis intermediate MF1
  RXN-8108.c, rxn24618; dG'0 -6.9 +/- 0.7 kcal/mol (eQuilibrator); MetaCyc RXN-8108
methanofuran biosynththesis intermediate MF1 => Phosphate + methanofuran biosynththesis intermediate MF2
  RXN-8109.c, rxn24619; dG'0 -9.2 +/- 0.5 kcal/mol (eQuilibrator); MetaCyc RXN-8109
methanofuran biosynththesis intermediate MF2 <=> H2O + methanofuran biosynththesis intermediate MF3
  RXN-8110.c, rxn24620; dG'0 1.6 +/- 0.5 kcal/mol (eQuilibrator); MetaCyc RXN-8110
methanofuran biosynththesis intermediate MF3 => phosphate-ester-of-dihydrofuran
  RXN-8112.c, rxn24621; MetaCyc RXN-8112
phosphate-ester-of-dihydrofuran => H2O + 2,4-substituted-furan phosphate
  RXN-8113.c, rxn24622; MetaCyc RXN-8113
H2O + Acetyl-CoA + trans-homoaconitate => CoA + H+ + pentane-1,3,4,5-tetracarboxylate
  RXN-8114.c, rxn24623; dG'0 -15.5 +/- 0.6 kcal/mol (eQuilibrator); MetaCyc RXN-8114
H2O + hexane-6-keto-1,3,4,6-tetracarboxylate => CO2 + 2 H+ + pentane-1,3,4,5-tetracarboxylate
  RXN-8115.c, rxn24624; MetaCyc RXN-8115; not balanced as written (CI:-2)
hexane-6-ol-1,3,4,6-tetracarboxylate => 2 H+ + hexane-6-keto-1,3,4,6-tetracarboxylate
  RXN-8116.c, rxn24625; dG'0 -7.1 +/- 0.5 kcal/mol (eQuilibrator); MetaCyc RXN-8116; not balanced as written (CI:-2)
H2O + HTCA => 3 H+ + hexane-6-ol-1,3,4,6-tetracarboxylate
  RXN-8117.c, rxn24626; MetaCyc RXN-8117; not balanced as written (CI:-2)
ATP + H+ + 2,4-substituted-furan phosphate + NADH-P-OR-NOP <=> ADP + Phosphate + 2-furaldehyde phosphate + NAD-P-OR-NOP
  RXN-8118.c, rxn24627; MetaCyc RXN-8118
Amino-Acids-20 + 2-furaldehyde phosphate <=> 2-Oxo-carboxylates + 2-methylamine-furan phosphate
  RXN-8119.c, rxn24630; MetaCyc RXN-8119
Tyramine + 2-methylamine-furan phosphate => Phosphate + p-(beta-aminoethyl)phenoxy-methyl-2-(aminomethyl)furan
  RXN-8120.c, rxn24631; dG'0 -20.1 +/- 0.3 kcal/mol (eQuilibrator); MetaCyc RXN-8120
L-Glutamate + p-(beta-aminoethyl)phenoxy-methyl-2-(aminomethyl)furan <=> H2O + 4-[N-gamma-L-glutamyl-)-p-(beta-aminoethyl)phenoxy-methyl]-2-(aminomethyl)furan
  RXN-8121.c, rxn24632; dG'0 4.2 +/- 0.7 kcal/mol (eQuilibrator); MetaCyc RXN-8121
L-Glutamate + 4-[N-gamma-L-glutamyl-)-p-(beta-aminoethyl)phenoxy-methyl]-2-(aminomethyl)furan <=> H2O + 4-[N-gamma-L-glutamyl-gamma-L-glutamyl-)-p-(beta-aminoethyl)phenoxy-methyl]-2-(aminomethyl)furan
  RXN-8122.c, rxn24633; dG'0 3.8 +/- 0.7 kcal/mol (eQuilibrator); MetaCyc RXN-8122
HTCA + 4-[N-gamma-L-glutamyl-gamma-L-glutamyl-)-p-(beta-aminoethyl)phenoxy-methyl]-2-(aminomethyl)furan <=> H2O + Methanofurans
  RXN-8123.c, rxn24634; MetaCyc RXN-8123; not balanced as written (MI:C:-10/H:-10/O:-7/R:1|CI:3)
THIOHYDROXIMATE-O-SULFATES <=> ISOTHIOCYANATES
  RXN-8135.c, rxn24644; MetaCyc RXN-8135; not balanced as written (MI:H:1/O:-4/S:-1|CI:3)
No-Alkenyl-Thiohydroximate-O-Sulfates <=> Sulfate + Nitriles
  RXN-8136.c, rxn24645; MetaCyc RXN-8136; not balanced as written (MI:S:-1)
Alkenyl-Thiohydroximate-O-Sulfates <=> Sulfate + EPITHIONITRILES
  RXN-8137.c, rxn24646; MetaCyc RXN-8137; Rhea 69228, 69229, 69230, 69231
2 H+ + 1,2-Dehydroreticuline => (+)-Reticuline
  RXN-8142.c, rxn24652; MetaCyc RXN-8142; not balanced as written (CI:2)
2 H+ + 1,2-Dehydroreticuline => (+)-Reticuline
  RXN-8142.v, rxn24653; MetaCyc RXN-8142; not balanced as written (CI:2); obsolete duplicate of rxn24652
D-Lysine => delta1-Piperideine-2-carboxylate
  RXN-8163.c, rxn24658; MetaCyc RXN-8163; not balanced as written (MI:H:-7/N:-1|CI:-2)
Glutarate => 2-Oxoadipate
  RXN-8167.c, rxn24659; dG'0 -25.9 +/- 1.1 kcal/mol (Group contribution); MetaCyc RXN-8167; not balanced as written (MI:C:-1/O:-1)
2 H2O + beta-Carotene <=> 4 H+ + 4,4'-dihydro-beta,beta-carotene
  RXN-8192.c, rxn24675; MetaCyc RXN-8192; not balanced as written (CI:4)
4,4'-dihydro-beta,beta-carotene => 4 H+ + 3,4,3',4'-tetradehydroisozeaxanthin
  RXN-8193.c, rxn24676; MetaCyc RXN-8193; not balanced as written (CI:4)
beta-Carotene => 4 H+ + 3,4,3',4'-tetradehydro-beta,beta-carotene
  RXN-8194.c, rxn24677; MetaCyc RXN-8194; not balanced as written (CI:4)
2 H2O + 3,4,3',4'-tetradehydro-beta,beta-carotene => 4 H+ + 3,4,3',4'-tetradehydroisozeaxanthin
  RXN-8195.c, rxn24678; MetaCyc RXN-8195; not balanced as written (CI:4)
3,4,3',4'-tetradehydroisozeaxanthin <=> Canthaxanthin
  RXN-8196.c, rxn24679; dG'0 0.0 +/- 0.0 kcal/mol (eQuilibrator); MetaCyc RXN-8196
H2O + 16-Methoxytabersonine <=> 16-Methoxy-2,3-dihydro-3-hydroxytabersonine
  RXN-8200.c, rxn24681; KEGG R05856; MetaCyc RXN-8200; Rhea 42372, 42373, 42374, 42375; obsolete duplicate of rxn04087
H+ + Vindoline + Catharanthine <=> alpha-3',4'-anhydrovinblastine
  RXN-8201.c, rxn24682; MetaCyc RXN-8201
H+ + Vindoline + Catharanthine <=> alpha-3',4'-anhydrovinblastine
  RXN-8201.v, rxn24683; MetaCyc RXN-8201; obsolete duplicate of rxn24682